Pathway figure: Spirulina-in Silico-Mutations and Their Comparative Analyses in the Metabolomics Scale by Using Proteome-Based Flux Balance Analysis
Paper: Spirulina-in Silico-Mutations and Their Comparative Analyses in the Metabolomics Scale by Using Proteome-Based Flux Balance Analysis. Supatcha Lertampaiporn, et al. Cells. 2020 Sep;9(9):2097. PMC7563286, F2

Caption: Central metabolic pathway mapping of the results obtained from the comparison of simulated metabolic flux when the cells were grown at (A) low temperature (22 °C) and (B) high temperature (40 °C), in comparison to that of the control (35 °C), on the template of KEGG -map01100, https://www.kegg.jp/kegg/pathway.html#global, by using the KEGG Mapper tool. The key enzymes (star-shaped nodes) are annotated with numbers, which are in the list of . Major metabolites (black-bordered white circles) are labeled in gray boxes, while the pathway names are labeled in violet. The blue, red and light green lines represent upregulated, downregulated and unchanged or insignificantly changed fluxes. The gray line represents the reaction with a simulated flux level of ≤0.
